Reaction: aldehydo-D-ribose 5-phosphate + glyceraldehyde 3-phosphate + NH4(+) = pyridoxal 5'-phosphate + 3 H(+) + phosphate + 4 H2O
Mass and charge balanced.
Compounds:
- aldehydo-D-ribose 5-phosphate (MNXM1363911; chebi:58273), C5H9O8P, charge -2, SMILES O=C[C@H](O)[C@H](O)[C@H](O)COP(=O)([O-])[O-]
- glyceraldehyde 3-phosphate (MNXM1372044; chebi:17138), C3H7O6P, charge 0, SMILES O=CC(O)COP(=O)(O)O
- NH4(+) (MNXM729302; chebi:28938), H4N, charge 1, SMILES [H][N+]([H])([H])[H]
- pyridoxal 5'-phosphate (MNXM161; chebi:597326), C8H8NO6P, charge -2, SMILES CC1=C(O)C(C=O)=C(COP(=O)([O-])[O-])C=N1
- H(+) (MNXM1; mnx:PROTON), H, charge 1, SMILES [H+]
- phosphate (MNXM9; chebi:43474), HO4P, charge -2, SMILES [H]OP(=O)([O-])[O-]
- H2O (WATER; mnx:WATER), H2O, charge 0, SMILES [H]O[H]

The same reaction in each source database:
- SABIO-RK: NH3 + Ribose 5-phosphate + Glyceraldehyde 3-phosphate = Phosphate + 4 H2O + Pyridoxal phosphate

Names: pyridoxal 5'-phosphate synthase (glutamine hydrolyzing)
EC numbers: 4.3.3.6 (pyridoxal 5'-phosphate synthase (glutamine hydrolyzing))
Source identifiers: SABIO-RK 15392
MetaNetX MNXR194843
